Magnesium Sulfate
Rattus norvegicus, Comparative Toxicogenomics Database, MeSH D008278

Magnesium Sulfate results in decreased activity of protein:
- Cat, Gpx1, Sod1 (PMID 29117755)
- Gsr (PMID 29453945)

Magnesium Sulfate results in decreased expression of mRNA:
- Kcnc2 (PMID 18775767)

Magnesium Sulfate results in decreased expression of protein:
- Kcnc2 (PMID 18775767)

Interactions in context:
- Magnesium Sulfate promotes the reaction [Dichlorvos results in decreased activity of BCHE protein] (PMID 19504058)
- Magnesium Sulfate promotes the reaction [Vanadates results in decreased activity of CAT protein] (PMID 29453945)
- [Magnesium Sulfate co-treated with Vanadates] results in decreased activity of GSR protein (PMID 29453945)

Effects on cell and tissue processes:
- Magnesium Sulfate results in decreased cell redox homeostasis, in Intestine, Small (PMID 29117755)
- [Vanadates co-treated with Magnesium Sulfate] affects cellular calcium ion homeostasis, in Erythrocytes (PMID 30028963)
- Magnesium Sulfate affects cellular copper ion homeostasis, in Erythrocytes (PMID 30028963)
- [Vanadates co-treated with Magnesium Sulfate] affects cellular copper ion homeostasis, in Erythrocytes (PMID 30028963)
- Magnesium Sulfate results in decreased glutathione peroxidase activity, in Femur, Diaphyses (PMID 29453945)
- Vanadates promotes the reaction [Magnesium Sulfate results in decreased glutathione peroxidase activity], in Femur, Diaphyses (PMID 29453945)
- [Magnesium Sulfate co-treated with Vanadates] results in increased glutathione transferase activity, in Femur, Diaphyses (PMID 29453945)
- Magnesium Sulfate results in increased glutathione transferase activity, in Femur, Diaphyses (PMID 29453945)
- Magnesium Sulfate results in increased hydrogen peroxide biosynthetic process, in Intestine, Small (PMID 29117755)
- [Magnesium Sulfate co-treated with Vanadates] results in increased L-ascorbic acid biosynthetic process, in Liver (PMID 29453945)
- [Vanadates co-treated with Magnesium Sulfate] results in decreased L-ascorbic acid biosynthetic process, in Femur, Diaphyses (PMID 29453945)
- Magnesium Sulfate results in decreased lipid catabolic process, in Femur, Diaphyses (PMID 29453945)
- Magnesium Sulfate results in increased lipid catabolic process, in Intestine, Small (PMID 29117755)
- [Vanadates co-treated with Magnesium Sulfate] results in decreased lipid catabolic process, in Femur, Diaphyses (PMID 29453945)
- [Vanadates co-treated with Magnesium Sulfate] results in increased lipid catabolic process, in Erythrocytes (PMID 30028963)
- Magnesium Sulfate results in decreased regulation of blood pressure, in Cardiovascular System (PMID 16690511)
- Magnesium Sulfate results in decreased regulation of cell size, in Brain (PMID 17060142)
- Magnesium Sulfate results in decreased superoxide dismutase activity, in Femur, Diaphyses (PMID 29453945)
- Vanadates promotes the reaction [Magnesium Sulfate results in decreased superoxide dismutase activity], in Femur, Diaphyses (PMID 29453945)
